The 2-Keto-3-Deoxygluconate Transporter (KdgT) Family (TC 2.A.10)

Transporter Classification Database family. Class 2: Electrochemical Potential-driven Transporters; subclass 2.A: Porters (uniporters, symporters, antiporters). Superfamily: BART Superfamily. 6 transport systems.

2.A.10.1.1  2-keto-3-deoxygluconate:proton symporter (Condemine and Robert-Baudouy 1987).
Example: KdgT of Erwinia chrysanthemi [Bacteria]
Substrates: hydron, 2-dehydro-3-deoxy-D-gluconate
Protein: kdgT (P15701) - 2-keto-3-deoxygluconate permease - Dickeya chrysanthemi (Pectobacterium chrysanthemi) (Erwinia chrysanthemi) - 10 TMS - Cell inner membrane / Multi-pass membrane protein
PMIDs: 2684787
Pfam: PF03812

2.A.10.1.2  2-keto-3-deoxygluconate permease (KDG transporter), KdgT
Example: KdgT of Escherichia coli [Bacteria]
Substrates: 2-dehydro-3-deoxy-D-gluconate
Protein: kdgT (P0A712) - 2-keto-3-deoxygluconate permease - Escherichia coli (strain K12) - 10 TMS - Cell inner membrane / Multi-pass membrane protein
PMIDs: 8346018, 9278503, 16738553, 15919996
Pfam: PF03812

2.A.10.1.3  Probable galacturonate uptake porter of 330 aas and 10 TMSs (Pujic et al. 1998).
Example: Probable galacturonate uptake porter of Bacillus subtilis
Substrates: 2-dehydro-3-deoxy-D-gluconate
Protein: kdgT (P50847) - 2-keto-3-deoxygluconate permease - Bacillus subtilis (strain 168) - 10 TMS - Cell membrane / Multi-pass membrane protein

2.A.10.1.4  KdgT homologue of 315 aas and 10 TMSs.
Example: KdgT homologue of Anaerococcus senegalensis
Protein: WP_040398228 - WP_040398228.1 2-keto-3-deoxygluconate permease - Anaerococcus senegalensis - 10 TMS

2.A.10.1.5  N-terminal KdgT domain with 10 TMS and a C-terminal N-acetyl transferase (NAT) domain. 462 aas total.
Example: KdgT of Streptococcus pasteurianus
Substrates: acetyl group
Protein: F5X5Y2 - 2-keto-3-deoxygluconate permease - Streptococcus pasteurianus (strain ATCC 43144 / JCM 5346 / CDC 1723-81) - 9 TMS

2.A.10.1.6  Putative 2-keto-3-deoxygluconate:proton symporter of 320 aas and 10 TMSs. This protein shows significant sequence similarity to members of family 2.A.98 (the PSE Famiy).
Example: UP of Gardnerella vaginalis
Protein: S4H275 - Putative 2-keto-3-deoxygluconate transporter - Gardnerella vaginalis JCP7275 - 10 TMS